Regulon: NtrC regulon
Species: Stenotrophomonas maltophilia K279a
Database: RegPrecise 3
Biological process: Nitrogen assimilation
Effector: Phosphorylated NtrB, signal histidine kinase
Regulator family: Fis
Regulator locus tag: Smlt0159
Regulog: NtrC - Xanthomonadales
Regulator type: Transcription factor
Regulation mode: activator (repressor)
Size: 3 genes in 2 operons
Method: comparative genomics reconstruction; positions are relative to the first gene's start codon

Regulated operons:
- glnA. Sites: TGCACCAAACGGGTGCG at -165 (score 5.4); TGCACTCGTTTGGTGCG at -136 (score 5.3). Genes: glnA (Smlt0151): Glutamine synthetase type I (EC 6.3.1.2).
- ntrB-ntrC. Site: TGCACTACATTGGTGCA at -17 (score 6). Genes: ntrB (Smlt0158): Nitrogen regulation protein NR(II) (EC 2.7.3.-); ntrC (Smlt0159): Nitrogen regulation protein NR(I), Fis family.
